Relations of Homo sapiens CASP1P2 in Comparative Toxicogenomics Database, through Pathway Commons

CASP1P2 is affected by sodium arsenite [PMID 34032870].